alpha-D-Man-(1->3)-[alpha-D-Man-(1->3)-beta-D-Man-(1->2)-alpha-D-Man-(1->2)]n-alpha-D-Man-(1->3)-alpha-D-Man-(1->3)-alpha-D-Man-(1->3)-alphaGlcNAc-PP-Und (cpd47363) in ModelSEED biochemistry

formula C141H233NO78P2R, charge -2; SMILES CC(=O)N[C@H]1[C@@H](OP(=O)([O-])OP(=O)([O-])OC/C=C(/C)CC/C=C(/C)CC/C=C(/C)CC/C=C(/C)CC/C=C(/C)CC/C=C(/C)CC/C=C(/C)CC/C=C(/C)CC/C=C(\C)CC/C=C(\C)CCC=C(C)C)O[C@H](CO)[C@@H](O)[C@@H]1O[C@H]1O[C@H](CO)[C@@H](O)[C@H](O[C@H]2O[C@H](CO)[C@@H](O)[C@H](O[C@H]3O[C@H](CO)[C@@H](O)[C@H](O[C@H]4O[C@H](CO)[C@@H](O)[C@H](O)[C@@H]4O[C@H]4O[C@H](CO)[C@@H](O)[C@H](O)[C@@H]4O[C@@H]4O[C@H](CO)[C@@H](O)[C@H](O[C@H]5O[C@H](CO)[C@@H](O)[C@H](O)[C@@H]5O[C@H]5O[C@H](CO)[C@@H](O)[C@H](O)[C@@H]5O[C@@H]5O[C@H](CO)[C@@H](O)[C@H](O[C@H]6O[C@H](CO)[C@@H](O)[C@H](O)[C@@H]6O[C@H]6O[C@H](CO)[C@@H](O)[C@H](O)[C@@H]6O[C@@H]6O[C@H](CO)[C@@H](O)[C@H](O*O[C@H]7O[C@H](CO)[C@@H](O)[C@H](O)[C@@H]7O)[C@@H]6O)[C@@H]5O)[C@@H]4O)[C@@H]3O)[C@@H]2O)[C@@H]1O

Synonyms: alpha-D-mannosyl-(1->3)-[alpha-D-mannosyl-(1->3)-beta-D-mannosyl-(1->2)-alpha-D-mannosyl-(1->2)]n-alpha-D-mannosyl-(1->3)-alpha-D-mannosyl-(1->3)-alpha-D-mannosyl-(1->3)-N-acetyl-alpha-D-glucosaminyl-diphospho-ditrans,octacis-undecaprenol

MetaCyc CPD-24086

Formed in:
- GDP-mannose + [beta-D-Man-(1->2)-alpha-D-Man-(1->2)-alpha-D-Man-(1->3)]n-alpha-D-Man-(1->3)-alpha-D-Man-(1->3)-alpha-D-Man-(1->3)-alphaGlcNAc-PP-Und <=> GDP + H+ + alpha-D-Man-(1->3)-[alpha-D-Man-(1->3)-beta-D-Man-(1->2)-alpha-D-Man-(1->2)]n-alpha-D-Man-(1->3)-alpha-D-Man-(1->3)-alpha-D-Man-(1->3)-alphaGlcNAc-PP-Und (rxn57222)
Consumed in:
- S-Adenosyl-L-methionine + alpha-D-Man-(1->3)-[alpha-D-Man-(1->3)-beta-D-Man-(1->2)-alpha-D-Man-(1->2)]n-alpha-D-Man-(1->3)-alpha-D-Man-(1->3)-alpha-D-Man-(1->3)-alphaGlcNAc-PP-Und <=> S-Adenosyl-homocysteine + H+ + Escherichia coli serotype O:8 O antigen (rxn58888)